CHTF18 (CTF18, chromosome transmission fidelity factor 18 homolog (S. cerevisiae))
Signalling relations curated in SPIKE. Organism: Homo sapiens.

- Member of: CTF18-RFC (complex)
- Upstream: ATM regulates (effect not stated) CHTF18 by phosphorylation [Matsuoka 2007, PMID 17525332]